EC 2.7.1.160: 2'-phosphotransferase (BRENDA) (part 2 of 2)
Reaction: 2'-phospho-[ligated tRNA] + NAD+ = mature tRNA + ADP-ribose 1'',2''-phosphate + nicotinamide

Munir, A.; Banerjee, A.; Shuman, S. NAD+-dependent synthesis of a 5-phospho-ADP-ribosylated RNA/DNA cap by RNA 2-phosphotransferase Tpt1 (2018), Nucleic Acids Res., 46, 9617-9624 .
Organisms: Acetivibrio thermocellus, Acetivibrio thermocellus ATCC 27405, Acetivibrio thermocellus DSM 1237, Acetivibrio thermocellus JCM 9322, Acetivibrio thermocellus NBRC 103400, Acetivibrio thermocellus NCIMB 10682, Acetivibrio thermocellus NRRL B-4536, Acetivibrio thermocellus VPI 7372, Aeropyrum pernix, Aeropyrum pernix ATCC 700893, Aeropyrum pernix DSM 11879, Aeropyrum pernix JCM 9820, Aeropyrum pernix NBRC 100138, Archaeoglobus fulgidus, Archaeoglobus fulgidus ATCC 49558, Archaeoglobus fulgidus JCM 9628, Archaeoglobus fulgidus NBRC 100126, Archaeoglobus fulgidus VC-16, Homo sapiens, Pyrococcus horikoshii, Pyrococcus horikoshii ATCC 700860, Pyrococcus horikoshii DSM 12428, Pyrococcus horikoshii JCM 9974, Pyrococcus horikoshii NBRC 100139, Pyrococcus horikoshii OT-3, Runella slithyformis, Saccharomyces cerevisiae, Thermochaetoides thermophila, Thermochaetoides thermophila CBS 144.50, Thermochaetoides thermophila DSM 1495, Thermochaetoides thermophila IMI 039719
Protein: kptA (A3DJX6) (Clostridium thermocellum) [Acetivibrio thermocellus, Acetivibrio thermocellus ATCC 27405, Acetivibrio thermocellus DSM 1237, Acetivibrio thermocellus JCM 9322, Acetivibrio thermocellus NBRC 103400, Acetivibrio thermocellus NCIMB 10682, Acetivibrio thermocellus NRRL B-4536, Acetivibrio thermocellus VPI 7372]; kptA (Q9YFP5) [Aeropyrum pernix, Aeropyrum pernix ATCC 700893, Aeropyrum pernix DSM 11879, Aeropyrum pernix JCM 9820, Aeropyrum pernix NBRC 100138]; kptA1 (O29841) [Archaeoglobus fulgidus, Archaeoglobus fulgidus ATCC 49558, Archaeoglobus fulgidus JCM 9628, Archaeoglobus fulgidus NBRC 100126, Archaeoglobus fulgidus VC-16]; TRPT1 (Q86TN4) [Homo sapiens]; kptA (O57899) [Pyrococcus horikoshii, Pyrococcus horikoshii ATCC 700860, Pyrococcus horikoshii DSM 12428, Pyrococcus horikoshii JCM 9974, Pyrococcus horikoshii NBRC 100139, Pyrococcus horikoshii OT-3]; TPT1 (Q12272) [Saccharomyces cerevisiae]; CTHT_0025470 (G0S5Z5) [Thermochaetoides thermophila, Thermochaetoides thermophila CBS 144.50, Thermochaetoides thermophila DSM 1495, Thermochaetoides thermophila IMI 039719]
Natural substrates and products: 2'-phospho-[ligated tRNA] + NAD+ -> mature tRNA + ADP-ribose 1'',2''-phosphate + nicotinamide [Homo sapiens, Saccharomyces cerevisiae, Runella slithyformis, Acetivibrio thermocellus, Thermochaetoides thermophila, Aeropyrum pernix, Pyrococcus horikoshii, Archaeoglobus fulgidus, Aeropyrum pernix ATCC 700893, Aeropyrum pernix DSM 11879, Thermochaetoides thermophila IMI 039719, Acetivibrio thermocellus DSM 1237, Archaeoglobus fulgidus NBRC 100126, Archaeoglobus fulgidus ATCC 49558, Thermochaetoides thermophila DSM 1495, Pyrococcus horikoshii DSM 12428, Acetivibrio thermocellus JCM 9322, Acetivibrio thermocellus NBRC 103400, Aeropyrum pernix JCM 9820, Pyrococcus horikoshii NBRC 100139, Pyrococcus horikoshii JCM 9974, Acetivibrio thermocellus ATCC 27405, Acetivibrio thermocellus VPI 7372, Archaeoglobus fulgidus VC-16, Thermochaetoides thermophila CBS 144.50, Aeropyrum pernix NBRC 100138, Pyrococcus horikoshii ATCC 700860, Acetivibrio thermocellus NCIMB 10682, Pyrococcus horikoshii OT-3, Acetivibrio thermocellus NRRL B-4536, Archaeoglobus fulgidus JCM 9628]
Substrates and products: 2'-phospho-[ligated tRNA] + NAD+ -> mature tRNA + ADP-ribose 1'',2''-phosphate + nicotinamide (13% conversion by the Archaeoglobus fulgidus enzyme) [Archaeoglobus fulgidus, Archaeoglobus fulgidus NBRC 100126, Archaeoglobus fulgidus ATCC 49558, Archaeoglobus fulgidus VC-16, Archaeoglobus fulgidus JCM 9628]; 2'-phospho-[ligated tRNA] + NAD+ -> mature tRNA + ADP-ribose 1'',2''-phosphate + nicotinamide (20% conversion by the Pyrococcus horikoshii enzyme) [Pyrococcus horikoshii, Pyrococcus horikoshii DSM 12428, Pyrococcus horikoshii NBRC 100139, Pyrococcus horikoshii JCM 9974, Pyrococcus horikoshii ATCC 700860, Pyrococcus horikoshii OT-3]; 2'-phospho-[ligated tRNA] + NAD+ -> mature tRNA + ADP-ribose 1'',2''-phosphate + nicotinamide (21% conversion by the Chaetomium thermophilum enzyme) [Thermochaetoides thermophila, Thermochaetoides thermophila IMI 039719, Thermochaetoides thermophila DSM 1495, Thermochaetoides thermophila CBS 144.50]; 2'-phospho-[ligated tRNA] + NAD+ -> mature tRNA + ADP-ribose 1'',2''-phosphate + nicotinamide (98% conversion by ApeTpt1) [Aeropyrum pernix, Aeropyrum pernix ATCC 700893, Aeropyrum pernix DSM 11879, Aeropyrum pernix JCM 9820, Aeropyrum pernix NBRC 100138]; enzyme ApeTpt1 catalyzes a one-step synthesis of a 5'-phospho-ADP-ribosylated cap structure (with no subsequent 5'-phosphotransferase step). ApeTpt1 caps RNA or DNA 5'-phosphate ends with ADP-ribose. pDNA and pRNA substrates are capped quantitatively at saturating enzyme in preence of NAD+. ApeTpt1 with 200 nM 10mer 5' 32P-labeled RNA or DNA oligonucleotides of identical nucleotide sequence (excepting T for U in DNA versus RNA) in the presence of 1 mM NAD+ resulted in the conversion of the substrates into RNA and DNA products of slower electrophoretic mobility. The 32P-labeled capped oligonucleotides are gel-purified and reacted with ApeTpt1 in the presence of 1 mM nicotinamide. This results in decapping of 20% of the ADPR-pDNA substrate to regenerate the pDNA strand [Aeropyrum pernix, Aeropyrum pernix ATCC 700893, Aeropyrum pernix DSM 11879, Aeropyrum pernix JCM 9820, Aeropyrum pernix NBRC 100138]
Cofactors: NAD+ [Homo sapiens, Saccharomyces cerevisiae, Runella slithyformis, Acetivibrio thermocellus, Thermochaetoides thermophila, Aeropyrum pernix, Pyrococcus horikoshii, Archaeoglobus fulgidus]
Inhibitors (-): EDTA [Acetivibrio thermocellus, Aeropyrum pernix, Archaeoglobus fulgidus, Homo sapiens, Pyrococcus horikoshii, Runella slithyformis, Saccharomyces cerevisiae, Thermochaetoides thermophila]; Formamide [Acetivibrio thermocellus, Aeropyrum pernix, Archaeoglobus fulgidus, Homo sapiens, Pyrococcus horikoshii, Runella slithyformis, Saccharomyces cerevisiae, Thermochaetoides thermophila]
KM: kinetic profile [Aeropyrum pernix]
Function: evolution (wide distribution of Tpt1 enzymes in taxa that have no fungal-type RNA ligase. Whereas all of the Tpt1 enzymes are capable of NAD+-dependent conversion of an internal RNA 2'-PO4 to a 2'-OH (the canonical Tpt1 reaction), a subset of Tpt1 enzymes also catalyze NAD+-dependent ADP-ribosylation of an RNA or DNA 5'-phosphate terminus) [Homo sapiens, Saccharomyces cerevisiae, Runella slithyformis, Acetivibrio thermocellus, Thermochaetoides thermophila, Pyrococcus horikoshii, Archaeoglobus fulgidus]; evolution (wide distribution of Tpt1 enzymes in taxa that have no fungal-type RNA ligase. Whereas all of the Tpt1 enzymes are capable of NAD+-dependent conversion of an internal RNA 2'-PO4 to a 2'-OH (the canonical Tpt1 reaction), a subset of Tpt1 enzymes also catalyze NAD+-dependent ADP-ribosylation of an RNA or DNA 5'-phosphate terminus. Aeropyrum pernix Tpt1 (ApeTpt1) is particularly adept in this respect) [Aeropyrum pernix]; physiological function (the RNA 2'-phosphotransferase Tpt1 converts an internal RNA 2'-phosphate to a 2'-OH via a two-step NAD+-dependent mechanism in which: (i) the 2'-phosphate attacks the C1'' of NAD+ to expel nicotinamide and form a 2'-phospho-ADP-ribosylated RNA intermediate, and (ii) the ADP-ribose O2'' attacks the phosphate of the RNA 2'-phospho-ADPR intermediate to expel the RNA 2'-OH and generate ADP-ribose 1''-2'' cyclic phosphate. Tpt1 is an essential component of the fungal tRNA splicing pathway that generates a unique 2'-phosphate, 3'-5' phosphodiester splice junction during tRNA ligation. Tpt1 can catalyze reactions other than RNA 2'-phosphate removal. Whereas all of the Tpt1 enzymes are capable of NAD+-dependent conversion of an internal RNA 2'-phosphate to a 2'-hydroxy (the canonical Tpt1 reaction), a subset of Tpt1 enzymes also catalyze NAD+-dependent ADP-ribosylation of an RNA or DNA 5'-phosphate terminus. Aeropyrum pernix Tpt1 (ApeTpt1) is particularly adept in this respect) [Aeropyrum pernix]; physiological function (the RNA 2'-phosphotransferase Tpt1 converts an internal RNA 2'-phosphate to a 2'-OH via a two-step NAD+-dependent mechanism in which: (i) the 2'-phosphate attacks the C1'' of NAD+ to expel nicotinamide and form a 2'-phospho-ADP-ribosylated RNA intermediate, and (ii) the ADP-ribose O2'' attacks the phosphate of the RNA 2'-phospho-ADPR intermediate to expel the RNA 2'-OH and generate ADP-ribose 1''-2'' cyclic phosphate. Tpt1 is an essential component of the fungal tRNA splicing pathway that generates a unique 2'-phosphate, 3'-5'-phosphodiester splice junction during tRNA ligation. Tpt1 can catalyze reactions other than RNA 2'-phosphate removal. Whereas all of the Tpt1 enzymes are capable of NAD+-dependent conversion of an internal RNA 2'-phosphate to a 2'-hydroxy (the canonical Tpt1 reaction), a subset of Tpt1 enzymes also catalyze NAD+-dependent ADP-ribosylation of an RNA or DNA 5'-phosphate terminus) [Homo sapiens, Saccharomyces cerevisiae, Runella slithyformis, Acetivibrio thermocellus, Thermochaetoides thermophila, Pyrococcus horikoshii, Archaeoglobus fulgidus]
Variants: R64A (inactive step 2-defective RslTpt1-R64A mutant) [Runella slithyformis]
pH optimum: 7.5 (assay at) [Homo sapiens, Saccharomyces cerevisiae, Runella slithyformis, Acetivibrio thermocellus, Thermochaetoides thermophila, Aeropyrum pernix, Pyrococcus horikoshii, Archaeoglobus fulgidus]
Temperature optimum: 37 °C (assay at) [Homo sapiens, Saccharomyces cerevisiae, Runella slithyformis, Acetivibrio thermocellus, Thermochaetoides thermophila, Aeropyrum pernix, Pyrococcus horikoshii, Archaeoglobus fulgidus]
Temperature range: 37-95 °C (ApeTpt1 caps the pDNA substrate with high yield (94-100%) at temperatures ranging from 37°C to 65°C and with progressively lower yields at 75°C (68%), 85°C (32%), and 95°C (21%)) [Aeropyrum pernix]
Cloning: gene CTHT_0025470, recombinant expression of His6-tagged enzyme in Escherichia coli strain BL21(DE3) [Thermochaetoides thermophila]; gene kptA, recombinant expression of His6-tagged enzyme in Escherichia coli strain BL21(DE3) [Acetivibrio thermocellus, Aeropyrum pernix, Pyrococcus horikoshii, Archaeoglobus fulgidus]; gene TPT1, recombinant expression of His6-tagged enzyme in Escherichia coli strain BL21(DE3) [Homo sapiens]; recombinant expression of His6-tagged wild-type and mutant enzymes in Escherichia coli strain BL21(DE3) [Runella slithyformis]
Purification: recombinant His6-tagged enzyme from Escherichia coli strain BL21(DE3) by nickel affinity chromatography [Homo sapiens, Acetivibrio thermocellus, Thermochaetoides thermophila, Archaeoglobus fulgidus]; recombinant His6-tagged enzyme from Escherichia coli strain BL21(DE3) by nickel affinity chromatography and dialysis [Aeropyrum pernix, Pyrococcus horikoshii]; recombinant wild-type and mutant enzymes from Escherichia coli strain BL21(DE3) by nickel affinity chromatography [Runella slithyformis]
Names used: ApeTpt1 [Aeropyrum pernix]; CTHT_0025470 [Thermochaetoides thermophila]; KptA [Acetivibrio thermocellus, Aeropyrum pernix, Pyrococcus horikoshii]; kptA1 [Archaeoglobus fulgidus]; RNA 2'-phosphotransferase [Homo sapiens, Saccharomyces cerevisiae, Runella slithyformis, Acetivibrio thermocellus, Thermochaetoides thermophila, Aeropyrum pernix, Pyrococcus horikoshii, Archaeoglobus fulgidus]; RslTpt1 [Runella slithyformis]; Tpt1 [Homo sapiens, Saccharomyces cerevisiae, Runella slithyformis, Acetivibrio thermocellus, Thermochaetoides thermophila, Aeropyrum pernix, Pyrococcus horikoshii, Archaeoglobus fulgidus]

Munir, A.; Abdullahu, L.; Damha, M.J.; Shuman, S. Two-step mechanism and step-arrest mutants of Runella slithyformis NAD+-dependent tRNA 2'-phosphotransferase Tpt1 (2018), RNA, 24, 1144-1157 .
Organisms: Runella slithyformis, Runella slithyformis ATCC 49304
Natural substrates and products: 2'-phospho-[ligated tRNA] + NAD+ -> mature tRNA + ADP-ribose 1'',2''-phosphate + nicotinamide [Runella slithyformis, Runella slithyformis ATCC 49304]
Cofactors: NAD+ [Runella slithyformis]
Function: physiological function (enzyme Tpt1 catalyzes the transfer of an internal 2'-phosphate moiety (2'-PO4) from a branched 2'-phosphate RNA splice junction to NAD+ to form a clean 2'-hydroxy, 3'-5'-phosphodiester junction, ADP-ribose 1''-2'' cyclic phosphate, and nicotinamide. Recombinant expression of RslTpt1 in a yeast mutant complements a lethal tpt1DELTA knockout phenotype) [Runella slithyformis]
Variants: R16A/H17A/R64A/R119A (site-directed mutagenesis, the R16A, H17A, R64A, and R119A mutations are deemed lethal in vivo) [Runella slithyformis]
pH optimum: 7.5 (assay at) [Runella slithyformis]
Temperature optimum: 37 °C (assay at) [Runella slithyformis]
Cloning: the enzyme RslTpt1 is encoded within a putative RNA repair gene cluster, recombinant expression of wild-type RslTpt1 and mutant R16A/H17A/R64A/R119A RslTpt1 in Saccharomyces cerevisiae tpt1DELTA haploid strain YBS501, in which the TPT1 ORF is deleted and replaced by LEU2 and which is dependent for viability on the p360-TPT1 plasmid (CEN URA3 SceTPT1), recombinant expression of His6-tagged wild-type RslTpt1 and mutant R16A/H17A/R64A/R119A RslTpt1 in Escherichia coli strain L21(DE3)-CodonPlus [Runella slithyformis]
Purification: His6-tagged wild-type RslTpt1 and mutant R16A/H17A/R64A/R119A RslTpt1 from Escherichia coli strain L21(DE3)-CodonPlus by nickel affinity chromatography, ultrafiltration, and gel filtration [Runella slithyformis]
Names used: RslTpt1 [Runella slithyformis]; Tpt1 [Runella slithyformis]; tRNA 2'-phosphotransferase [Runella slithyformis]

Cherry, P.D.; White, L.K.; York, K.; Hesselberth, J.R. Genetic bypass of essential RNA repair enzymes in budding yeast (2018), RNA, 24, 313-323 .
Organisms: Saccharomyces cerevisiae
Protein: TPT1 (Q12272)
Natural substrates and products: 2'-phospho-[ligated tRNA] + NAD+ -> mature tRNA + ADP-ribose 1'',2''-phosphate + nicotinamide
Cofactors: NAD+
Function: malfunction (the essential functions of TRL1 and TPT1 in budding yeast are bypassed by expressing prespliced, intronless versions of the 10 normally intron-containing tRNAs, indicating this repair pathway does not have additional essential functions. Expression of intronless tRNAs fails to rescue the growth of cells with deletions in components of the SEN complex, implying an additional essential role for the splicing endonuclease. The trl1DELTA and tpt1DELTA mutants accumulate tRNA and HAC1 splicing intermediates indicative of RNA repair defects and are hypersensitive to drugs that inhibit translation. RNA repair mutants have defects in translation. tpt1DELTA mutants grow in the presence of tunicamycin despite reduced accumulation of spliced HAC1 mRNA, while failure to induce the unfolded protein response occurs in trl1DELTA cells grown with tunicamycin is lethal owing to their inability to ligate HAC1 after its cleavage by Ire1. Rescued trl1DELTA and tpt1DELTA cells, RNA repair mutants, have unique phenotypes for both tRNA splicing and HAC1 mRNA splicing during the unfolded protein response. The temperature sensitivity of RNA repair mutants at 37°C is not a consequence of tRNA decay pathway (RTD)); metabolism (RNA repair enzymes catalyze rejoining of an RNA molecule after cleavage of phosphodiester linkages. RNA repair in budding yeast is catalyzed by two separate enzymes that process tRNA exons during their splicing and HAC1 mRNA exons during activation of the unfolded protein response (UPR). The RNA ligase Trl1 (EC 6.5.1.3) joins 2',3'-cyclic phosphate and 5'-hydroxyl RNA fragments, creating a phosphodiester linkage with a 2'-phosphate at the junction. The 2'-phosphate is removed by the 2'-phosphotransferase Tpt1 (EC 2.7.1.160)); physiological function (enzyme TPT1 is essential only in the context of the generation of 2'-phosphorylated tRNAs by Trl1)
Variants: generation and analysis of diverse mutant strains derived from Saccharomyces cerevisiae strain W303. The essential functions of TRL1 and TPT1 in budding yeast are bypassed by expressing prespliced, intronless versions of the 10 normally intron-containing tRNAs, indicating this repair pathway does not have additional essential functions. Expression of intronless tRNAs fails to rescue the growth of cells with deletions in components of the SEN complex, implying an additional essential role for the splicing endonuclease. The trl1DELTA and tpt1DELTA mutants accumulate tRNA and HAC1 splicing intermediates indicative of RNA repair defects and are hypersensitive to drugs that inhibit translation. tpt1DELTA mutants grow in the presence of tunicamycin despite reduced accumulation of spliced HAC1 mRNA, while failure to induce the unfolded protein response occurs in trl1DELTA cells grown with tunicamycin is lethal owing to their inability to ligate HAC1 after its cleavage by Ire1. Tpt1DELTA phenotype, overview
Names used: Tpt1

Dantuluri, S.; Abdullahu, L.; Munir, A.; Katolik, A.; Damha, M.J.; Shuman, S. Substrate analogs that trap the 2'-phospho-ADP-ribosylated RNA intermediate of the Tpt1 (tRNA 2'-phosphotransferase) reaction pathway (2020), RNA, 26, 373-381 .
Organisms: Acetivibrio thermocellus, Acetivibrio thermocellus ATCC 27405, Acetivibrio thermocellus DSM 1237, Acetivibrio thermocellus JCM 9322, Acetivibrio thermocellus NBRC 103400, Acetivibrio thermocellus NCIMB 10682, Acetivibrio thermocellus NRRL B-4536, Acetivibrio thermocellus VPI 7372, Homo sapiens, Runella slithyformis, Thermochaetoides thermophila, Thermochaetoides thermophila CBS 144.50, Thermochaetoides thermophila DSM 1495, Thermochaetoides thermophila IMI 039719
Protein: kptA (A3DJX6) (Clostridium thermocellum) [Acetivibrio thermocellus, Acetivibrio thermocellus ATCC 27405, Acetivibrio thermocellus DSM 1237, Acetivibrio thermocellus JCM 9322, Acetivibrio thermocellus NBRC 103400, Acetivibrio thermocellus NCIMB 10682, Acetivibrio thermocellus NRRL B-4536, Acetivibrio thermocellus VPI 7372]; TRPT1 (Q86TN4) [Homo sapiens]; CTHT_0025470 (G0S5Z5) [Thermochaetoides thermophila, Thermochaetoides thermophila CBS 144.50, Thermochaetoides thermophila DSM 1495, Thermochaetoides thermophila IMI 039719]
Natural substrates and products: 2'-phospho-[ligated tRNA] + NAD+ -> mature tRNA + ADP-ribose 1'',2''-phosphate + nicotinamide [Homo sapiens, Runella slithyformis, Acetivibrio thermocellus, Thermochaetoides thermophila, Thermochaetoides thermophila IMI 039719, Acetivibrio thermocellus DSM 1237, Thermochaetoides thermophila DSM 1495, Acetivibrio thermocellus JCM 9322, Acetivibrio thermocellus NBRC 103400, Acetivibrio thermocellus ATCC 27405, Acetivibrio thermocellus VPI 7372, Thermochaetoides thermophila CBS 144.50, Acetivibrio thermocellus NCIMB 10682, Acetivibrio thermocellus NRRL B-4536]
Substrates and products: the enzyme Tpt1 removes an internal RNA 2'-phosphate via a two-step reaction in which: (i) the 2'-phosphate attacks NAD+ to form an RNA-2'-phospho-(ADP-ribose) intermediate and nicotinamide, and (ii)transesterification of the ADP-ribose O2'' to the RNA 2'-phosphodiester yields 2'-hydroxy RNA and ADP-ribose-1'',2''-cyclic phosphate. Because step 2 is much faster than step 1, the ADP-ribosylated RNA intermediate is virtually undetectable under normal circumstances [Thermochaetoides thermophila, Thermochaetoides thermophila IMI 039719, Thermochaetoides thermophila DSM 1495, Thermochaetoides thermophila CBS 144.50]; the enzyme Tpt1 removes an internal RNA 2'-phosphate via a two-step reaction in which: (i) the 2'-phosphate attacks NAD+ to form an RNA-2'-phospho-(ADP-ribose) intermediate and nicotinamide, and (ii)transesterification of the ADP-ribose O2'' to the RNA 2'-phosphodiester yields 2'-hydroxy RNA and ADP-ribose-1'',2''-cyclic phosphate. Because step 2 is much faster than step 1, the ADP-ribosylated RNA intermediate is virtually undetectable under normal circumstances. Runella Tpt1 (RslTpt1) efficiently removes an internal 2'-phosphate from a DNA substrate. RslTpt1 removes the 2'-phosphate from the 2'-fluoroarabinonucleic acid (2'-FANA) substrate, albeit with about 7fold lower specific activity compared to the 6mer 2'-phosphate RNA control substrate. The 2'-phospho-ADP-ribosylated intermediate accumulates to an extent of 4% of total labeled RNA at low enzyme concentrations. Phosphorothioate (PS) modifications of the 3'-5'-phosphodiester backbone of DNA and 2'-FANA oligonucleotides (PS-DNA and PS-2'-FANA oligos) give substrates that are completely converted to 2'-hydroxy products by RslTpt1 but with reduced activity [Runella slithyformis]; the enzyme Tpt1 removes an internal RNA 2'-phosphate via a two-step reaction in which: (i) the 2'-phosphate attacks NAD+ to form an RNA-2'-phospho-(ADP-ribose) intermediate and nicotinamide, and (ii)transesterification of the ADP-ribose O2''- to the RNA 2'-phosphodiester yields 2'-hydroxy RNA and ADP-ribose-1'',2''-cyclic phosphate. Because step 2 is much faster than step 1, the ADP-ribosylated RNA intermediate is virtually undetectable under normal circumstances [Homo sapiens]; the enzyme Tpt1 removes an internal RNA 2'-phosphate via a two-step reaction in which: (i) the 2'-phosphate attacks NAD+ to form an RNA-2'-phospho-(ADP-ribose) intermediate and nicotinamide; and (ii)transesterification of the ADP-ribose O2'' to the RNA 2'-phosphodiester yields 2'-hydroxy RNA and ADP-ribose-1'',2''-cyclic phosphate. Because step 2 is much faster than step 1, the ADP-ribosylated RNA intermediate is virtually undetectable under normal circumstances [Acetivibrio thermocellus, Acetivibrio thermocellus DSM 1237, Acetivibrio thermocellus JCM 9322, Acetivibrio thermocellus NBRC 103400, Acetivibrio thermocellus ATCC 27405, Acetivibrio thermocellus VPI 7372, Acetivibrio thermocellus NCIMB 10682, Acetivibrio thermocellus NRRL B-4536]
Cofactors: NAD+ [Homo sapiens, Runella slithyformis, Acetivibrio thermocellus, Thermochaetoides thermophila]
Inhibitors (-): 2'-fluoroarabinose (replacing the NMN ribose of NAD+ with 2'-fluoroarabinose (thereby eliminating the ribose O2'' nucleophile) results in durable trapping of RNA-2'-phospho-ADP-fluoroarabinose as a dead-end product of step 1. High utilization of ara-2''F-NAD+ as a substrate by Clostridium thermocellum Tpt1 does indeed results in trapping of the step 1 reaction product) [Acetivibrio thermocellus]; 2'-fluoroarabinose (replacing the NMN ribose of NAD+ with 2'-fluoroarabinose (thereby eliminating the ribose O2'' nucleophile) results in durable trapping of RNA-2'-phospho-ADP-fluoroarabinose as a dead-end product of step 1. High utilization of ara-2''F-NAD+ as a substrate by Runella slithyformis Tpt1 does indeed results in trapping of the step 1 reaction product) [Runella slithyformis]; 2'-fluoroarabinose (replacing the NMN ribose of NAD+ with 2'-fluoroarabinose (thereby eliminating the ribose O2''-nucleophile) results in durable trapping of RNA-2'-phospho-ADP-fluoroarabinose as a dead-end product of step 1. Low to moderate utilization of ara-2''F-NAD+ as a substrate by Chaetomium thermophilum Tpt1 results in partial trapping of the step 1 reaction product) [Thermochaetoides thermophila]; ara-2''F-NAD+ (human Tpt1 effects no detectable reaction of the 2'-phosphate RNA substrate in the presence of 0.05 mM ara-2''F-NAD+) [Homo sapiens]; ara-2''F-NAD+ (Chaetomium Tpt1 forms the dead-end product in the presence of 0.05 mM ara-2''F-NAD+, though the extent of substrate conversion is low) [Thermochaetoides thermophila]; arabinose-2'-phosphate (replacement of the RNA ribose-2'-phosphate nucleotide with arabinose-2'-phosphate selectively slows step 2 of the reaction pathway and results in the transient accumulation of high levels of the reaction intermediate) [Acetivibrio thermocellus, Runella slithyformis, Thermochaetoides thermophila]; analysis of chemically modified nucleic acid substrates for activity with bacterial Tpt1 enzymes [Acetivibrio thermocellus, Runella slithyformis, Thermochaetoides thermophila]; analysis of chemically modified nucleic acid substrates for activity with bacterial Tpt1 enzymes, reveals that replacement of the RNA ribose-2'-phosphate nucleotide with arabinose-2'-phosphate selectively slows step 2 of the reaction pathway and results in the transient accumulation of high levels of the reaction intermediate. Replacing the NMN ribose of NAD+ with 2'-fluoroarabinose (thereby eliminating the ribose O2''-nucleophile) results in durable trapping of RNA-2'-phospho-ADP-fluoroarabinose as a dead-end product of step 1. Replacing the NMN ribose of NAD+ with 2'-fluoroarabinose (thereby eliminating the ribose O2''-nucleophile) can result in durable trapping of RNA-2'-phospho-ADP-fluoroarabinose as a dead-end product of step 1. But no utilization of ara-2''F-NAD+ or arabinose-2'-phosphate as substrates by human Tpt1 is detected [Homo sapiens]; PS-2'-FANA oligonucleotides (phosphorothioate (PS) modifications of the 3'-5' phosphodiester backbone of DNA and 2'-FANA oligonucleotides (PS-DNA and PS-2'-FANA oligos) give substrates that are completely converted to 2'-hydroxy products by RslTpt1. Runella Tpt1 specific activity is reduced by 11fold and 7fold, respectively, by the PS modifications of DNA and 2'-FANA substrates) [Runella slithyformis]; PS-DNA oligonucleotides (phosphorothioate (PS) modifications of the 3'-5'-phosphodiester backbone of DNA and 2'-FANA oligonucleotides (PS-DNA and PS-2'-FANA oligos) give substrates that are completely converted to 2'-hydroxy products by RslTpt1. Runella Tpt1 specific activity is reduced by 11fold and 7fold, respectively, by the PS modifications of DNA and 2'-FANA substrates) [Runella slithyformis]
Function: malfunction (inhibition of transfer of ADP-ribose from NAD+ to 2'-phosphate RNA results in the accumulation of spliced tRNAs that retain the 2'-phosphate in the anticodon loop, while inhibition of the transesterification step and trapping of the ADP-ribosylated RNA intermediate generates tRNAs with bulky lesions in the anticodon loop) [Homo sapiens, Runella slithyformis, Acetivibrio thermocellus, Thermochaetoides thermophila]; Tpt1 enzymes from diverse taxa differ in their capacity to use ara-2''F-NAD+ as a substrate. Some Tpt1 orthologs catalyze additional NAD+-dependent ADP-ribosyltransferase reactions, such as ADP-ribose capping of RNA and DNA 5'-phosphate ends and removal of nucleic acid 2'- or 3'-terminal monophosphates, albeit less vigorously than the canonical internal RNA 2'-phosphate removal reaction [Homo sapiens]; Tpt1 enzymes from diverse taxa differ in their capacity to use ara-2''F-NAD+ as a substrate. Some Tpt1 orthologues catalyze additional NAD+-dependent ADP-ribosyltransferase reactions, such as ADP-ribose capping of RNA and DNA 5'-phosphate ends and removal of nucleic acid 2' or 3' terminal monophosphates, albeit less vigorously than the canonical internal RNA 2'-phosphate removal reaction [Thermochaetoides thermophila]; Tpt1 enzymes from diverse taxa differ in their capacity to use ara-2''F-NAD+ as a substrate. Some Tpt1 orthologues catalyze additional NAD+-dependent ADP-ribosyltransferase reactions, such as ADP-ribose capping of RNA and DNA 5'-phosphate ends and removal of nucleic acid 2' or 3' terminal monophosphates, albeit less vigorously than the canonical internal RNA 2'-phosphate removal reaction. Analysis of the crystal structure of Clostridium thermocellum Tpt1 in a product-mimetic complex with ADP-ribose-1''-phosphate in the NAD+ site and pAp in the RNA site for explaining substrate recognition and transesterification mechanism [Acetivibrio thermocellus]; Tpt1 enzymes from diverse taxa differ in their capacity to use ara-2''F-NAD+ as a substrate. Some Tpt1 orthologues catalyze additional NAD+-dependent ADP-ribosyltransferase reactions, such as ADP-ribose capping of RNA and DNA 5'-phosphate ends and removal of nucleic acid 2' or 3' terminal monophosphates, albeit less vigorously than the canonical internal RNA 2'-phosphate removal reaction. Runella slithyformis Tpt1 has a Arg-His-Arg-Arg catalytic tetrad in the active site [Runella slithyformis]; physiological function (tRNA 2'-phosphotransferase (Tpt1) is an essential enzyme in the fungal and plant tRNA splicing pathways that removes the 2'-phosphate at the splice junction generated by fungal and plant tRNA ligases. Tpt1 catalyzes a two-step reaction whereby: (i) the internal RNA 2'-phosphate attacks NAD+ to form an RNA-2'-phospho-(ADP-ribose) intermediate, and (ii) transesterification of the ribose O2'' to the 2'-phosphodiester yields 2'-hydroxy RNA and ADP-ribose-1'',2''-cyclic phosphate) [Runella slithyformis, Acetivibrio thermocellus]; physiological function (tRNA 2'-phosphotransferase (Tpt1) is an essential enzyme in the fungal and plant tRNA splicing pathways that removes the 2'-phosphate at the splice junction generated by fungal and plant tRNA ligases. Tpt1 catalyzes a two-step reaction whereby: (i) the internal RNA 2'-phosphate attacks NAD+ to form an RNA-2'-phospho-(ADP-ribose) intermediate, and (ii) transesterification of the ribose O2''- to the 2'-phosphodiester yields 2'-hydroxy RNA and ADP-ribose-1'',2''-cyclic phosphate) [Thermochaetoides thermophila]; physiological function (tRNA 2'-phosphotransferase (Tpt1) is an essential enzyme in the fungal and plant tRNA splicing pathways that removes the 2'-phosphate at the splice junction generated by fungal and plant tRNA ligases. Tpt1 catalyzes a two-step reaction whereby: (i) the internal RNA 2'-phosphate attacks NAD+ to form an RNA-2'-phospho-(ADP-ribose) intermediate; and (ii) transesterification of the ribose O2'' to the 2'-phosphodiester yields 2'-hydroxy RNA and ADP-ribose-1'',2''-cyclic phosphate) [Homo sapiens]
pH optimum: 7.5 (assay at) [Homo sapiens, Runella slithyformis, Acetivibrio thermocellus, Thermochaetoides thermophila]
Temperature optimum: 37 °C (assay at) [Homo sapiens, Runella slithyformis, Acetivibrio thermocellus, Thermochaetoides thermophila]
Names used: Tpt1 [Homo sapiens, Runella slithyformis, Acetivibrio thermocellus, Thermochaetoides thermophila]; tRNA 2'-phosphotransferase [Homo sapiens, Runella slithyformis, Acetivibrio thermocellus, Thermochaetoides thermophila]